# Sphingolipid signaling pathway - Homo sapiens (human)
KEGG pathway hsa04071
Organism: Homo sapiens (human) (Eukaryotes > Animals > Mammals > Primates)
Class: Environmental Information Processing > Signal transduction

Sphingomyelin (SM) and its metabolic products are now known to have second messenger functions in a variety of cellular signaling pathways. Particularly, the sphingolipid metabolites, ceramide (Cer) and sphingosine-1-phosphate (S1P), have emerged as a new class of potent bioactive molecules. Ceramide can be generated de novo or by hydrolysis of membrane sphingomyelin by sphingomyelinase (SMase). Ceramide is subsequently metabolized by ceramidase to generate sphingosine (Sph) which in turn produces S1P through phosphorylation by sphingosine kinases 1 and 2 (SphK1, 2). Both ceramide and S1P regulate cellular responses to stress, with generally opposing effects. S1P functions as a growth and survival factor, acting as a ligand for a family of G protein-coupled receptors, whereas ceramide activates intrinsic and extrinsic apoptotic pathways through receptor-independent mechanisms.

## Interactions and regulation
Key: -> activation, -| inhibition, => induced expression, =| repressed expression, --- binding, -+- dissociation, ..> indirect effect, -/- lost interaction, ... state change.
TNF -> TNFRSF1A
TNFRSF1A -> NSMAF; TRADD
TRADD -> TRAF2
TRAF2 -> SPHK2/SPHK1 (indirect effect)
NSMAF -> SMPD2
Peroxynitrite -> SMPD1 (indirect effect)
N-Acylsphingosine -| ORMDL2/ORMDL1/ORMDL3
ORMDL2/ORMDL1/ORMDL3 -| SPTLC1 group (SPTLC1, SPTSSB, SPTSSA, SPTLC3, SPTLC2) (binding/association)
Adenosine -> ADORA1 group (ADORA1, ADORA3, OPRD1, BDKRB2)
ADORA1 group -> GNAI1/GNAI2/GNAI3
GNAI1/GNAI2/GNAI3 -> PLCB1 group (PLCB1, PLCB2, PLCB3, PLCB4)
PLCB1 group -> PRKCE (indirect effect)
PRKCE -> SPHK2/SPHK1
FCER1A/MS4A2/FCER1G --- FYN
FYN -> GAB2
GAB2 -> PIK3CA group (PIK3CA, PIK3CB, PIK3CD, PIK3R1, PIK3R2, PIK3R3, P3R3URF-PIK3R3)
PIK3CA group -> Phosphatidylinositol-3,4,5-trisphosphate
Phosphatidylinositol-3,4,5-trisphosphate -> PLD1/PLD2
PLD1/PLD2 -> SPHK2/SPHK1
N-Acylsphingosine -> CTSD; MAP3K5; PRKCZ; PPP2R3B group (PPP2R3B, PPP2R3C, PPP2CA, PPP2CB, PPP2R1A, PPP2R1B, PPP2R2A, PPP2R2B, PPP2R2C, PPP2R3A, PPP2R5A, PPP2R5B, PPP2R5C, PPP2R5D, PPP2R5E, PPP2R2D)
MAP3K5 -> MAPK8/MAPK9/MAPK10; MAPK14 group (MAPK14, MAPK11, MAPK13, MAPK12)
MAPK14 group -> BAX (indirect effect)
MAPK14 group -| AKT3/AKT1/AKT2
AKT3/AKT1/AKT2 -> BCL2
BCL2 --- TP53
MAPK8/MAPK9/MAPK10 -> BAX (indirect effect)
CTSD -> BID (indirect effect)
BID -> BAX
PRKCZ -| AKT3/AKT1/AKT2
PPP2R3B group -| AKT3/AKT1/AKT2; BCL2 (dephosphorylation)
KNG1 -> ADORA1 group
MAPK1/MAPK3 -> SPHK2/SPHK1
Sphingosine 1-phosphate -> S1PR1; S1PR2; S1PR3; S1PR4; S1PR5
S1PR2 -> GNAI1/GNAI2/GNAI3; GNAQ; GNA13/GNA12
GNAI1/GNAI2/GNAI3 -> HRAS/KRAS/NRAS; PIK3CA group
HRAS/KRAS/NRAS -> RAF1
RAF1 -> MAP2K1/MAP2K2 (phosphorylation)
MAP2K1/MAP2K2 -> MAPK1/MAPK3 (phosphorylation)
PIK3CA group -> RAC1/RAC2/RAC3
Phosphatidylinositol-3,4,5-trisphosphate -> PDPK1
PDPK1 -> AKT3/AKT1/AKT2
AKT3/AKT1/AKT2 -> NOS3 (phosphorylation)
NOS3 -> Nitric oxide
PLCB1 group -> D-myo-Inositol 1,4,5-trisphosphate; Diacylglycerol
Diacylglycerol -> PRKCA/PRKCB/PRKCG
GNAQ -> PLCB1 group
GNA13/GNA12 -> RHOA
RHOA -> ROCK1/ROCK2
ROCK1/ROCK2 -> PTEN; NFKB1/RELA
S1PR1 -> GNAI1/GNAI2/GNAI3
S1PR5 -> GNAI1/GNAI2/GNAI3; GNA13/GNA12
S1PR3 -> GNAI1/GNAI2/GNAI3; GNAQ; GNA13/GNA12
S1PR4 -> GNAI1/GNAI2/GNAI3; GNA13/GNA12

## Genes
AKT3 (10000): AKT serine/threonine kinase 3 [K04456; EC 2.7.11.1]
SPTLC1 (10558): serine palmitoyltransferase long chain base subunit 1 [K00654; EC 2.3.1.50]
GNA13 (10672): G protein subunit alpha 13 [K04639]
CERS1 (10715): ceramide synthase 1 [K04710; EC 2.3.1.299]
P3R3URF-PIK3R3 (110117499): P3R3URF-PIK3R3 readthrough [K02649]
DEGS2 (123099): delta 4-desaturase, sphingolipid 2 [K04712; EC 1.14.19.17, 1.14.18.5]
ACER1 (125981): alkaline ceramidase 1 [K01441; EC 3.5.1.23]
SGPP2 (130367): sphingosine-1-phosphate phosphatase 2 [K04717; EC 3.1.3.114]
ADORA1 (134): adenosine A1 receptor [K04265]
ADORA3 (140): adenosine A3 receptor [K04268]
MAPK14 (1432): mitogen-activated protein kinase 14 [K04441; EC 2.7.11.24]
CTSD (1509): cathepsin D [K01379; EC 3.4.23.5]
SPTSSB (165679): serine palmitoyltransferase small subunit B [K26384]
SGMS2 (166929): sphingomyelin synthase 2 [K04714; EC 2.7.8.27, 2.7.8.48, 3.1.4.62]
SPTSSA (171546): serine palmitoyltransferase small subunit A [K26384]
S1PR1 (1901): sphingosine-1-phosphate receptor 1 [K04288]
S1PR3 (1903): sphingosine-1-phosphate receptor 3 [K04290]
CERS3 (204219): ceramide synthase 3 [K04710, K24622; EC 2.3.1.299, 2.3.1.297, 2.3.1.298]
AKT1 (207): AKT serine/threonine kinase 1 [K04456; EC 2.7.11.1]
AKT2 (208): AKT serine/threonine kinase 2 [K04456; EC 2.7.11.1]
FCER1A (2205): Fc epsilon receptor Ia [K08089]
MS4A2 (2206): membrane spanning 4-domains A2 [K08090]
FCER1G (2207): Fc epsilon receptor Ig [K07983]
PLCB1 (23236): phospholipase C beta 1 [K05858; EC 3.1.4.11]
FYN (2534): FYN proto-oncogene, Src family tyrosine kinase [K05703; EC 2.7.10.2]
CERS6 (253782): ceramide synthase 6 [K04710, K23727; EC 2.3.1.299, 2.3.1.291]
SGMS1 (259230): sphingomyelin synthase 1 [K04714; EC 2.7.8.27, 2.7.8.48, 3.1.4.62]
GNA12 (2768): G protein subunit alpha 12 [K04346]
GNAI1 (2770): G protein subunit alpha i1 [K04630]
GNAI2 (2771): G protein subunit alpha i2 [K04630]
GNAI3 (2773): G protein subunit alpha i3 [K04630]
GNAQ (2776): G protein subunit alpha q [K04634]
PPP2R3B (28227): protein phosphatase 2 regulatory subunit B''beta [K11583]
ORMDL2 (29095): ORMDL sphingolipid biosynthesis regulator 2 [K28680]
CERS2 (29956): ceramide synthase 2 [K04710, K24621; EC 2.3.1.299, 2.3.1.297]
HRAS (3265): HRas proto-oncogene, GTPase [K02833]
ACER2 (340485): alkaline ceramidase 2 [K01441; EC 3.5.1.23]
KNG1 (3827): kininogen 1 [K03898]
KRAS (3845): KRAS proto-oncogene, GTPase [K07827]
RHOA (387): ras homolog family member A [K04513]
MAP3K5 (4217): mitogen-activated protein kinase kinase kinase 5 [K04426; EC 2.7.11.25]
ASAH1 (427): N-acylsphingosine amidohydrolase 1 [K12348; EC 3.5.1.23]
ABCC1 (4363): ATP binding cassette subfamily C member 1 (ABCC1 blood group) [K05665; EC 7.6.2.3]
NFKB1 (4790): nuclear factor kappa B subunit 1 [K02580]
NOS3 (4846): nitric oxide synthase 3 [K13242; EC 1.14.13.39]
NRAS (4893): NRAS proto-oncogene, GTPase [K07828]
OPRD1 (4985): opioid receptor delta 1 [K04213]
PDPK1 (5170): 3-phosphoinositide dependent protein kinase 1 [K06276; EC 2.7.11.1]
PIK3CA (5290): phosphatidylinositol-4,5-bisphosphate 3-kinase catalytic subunit alpha [K00922; EC 2.7.1.153]
PIK3CB (5291): phosphatidylinositol-4,5-bisphosphate 3-kinase catalytic subunit beta [K00922; EC 2.7.1.153]
PIK3CD (5293): phosphatidylinositol-4,5-bisphosphate 3-kinase catalytic subunit delta [K00922; EC 2.7.1.153]
PIK3R1 (5295): phosphoinositide-3-kinase regulatory subunit 1 [K02649]
PIK3R2 (5296): phosphoinositide-3-kinase regulatory subunit 2 [K02649]
PLCB2 (5330): phospholipase C beta 2 [K05858; EC 3.1.4.11]
PLCB3 (5331): phospholipase C beta 3 [K05858; EC 3.1.4.11]
PLCB4 (5332): phospholipase C beta 4 [K05858; EC 3.1.4.11]
PLD1 (5337): phospholipase D1 [K01115; EC 3.1.4.4]
PLD2 (5338): phospholipase D2 [K01115; EC 3.1.4.4]
S1PR5 (53637): sphingosine-1-phosphate receptor 5 [K04295]
PPP2R3C (55012): protein phosphatase 2 regulatory subunit B''gamma [K11583]
PPP2CA (5515): protein phosphatase 2 catalytic subunit alpha [K04382; EC 3.1.3.16]
PPP2CB (5516): protein phosphatase 2 catalytic subunit beta [K04382; EC 3.1.3.16]
PPP2R1A (5518): protein phosphatase 2 scaffold subunit Aalpha [K03456]
PPP2R1B (5519): protein phosphatase 2 scaffold subunit Abeta [K03456]
PPP2R2A (5520): protein phosphatase 2 regulatory subunit Balpha [K04354]
PPP2R2B (5521): protein phosphatase 2 regulatory subunit Bbeta [K04354]
PPP2R2C (5522): protein phosphatase 2 regulatory subunit Bgamma [K04354]
PPP2R3A (5523): protein phosphatase 2 regulatory subunit B''alpha [K11583]
PPP2R5A (5525): protein phosphatase 2 regulatory subunit B'alpha [K11584]
PPP2R5B (5526): protein phosphatase 2 regulatory subunit B'beta [K11584]
PPP2R5C (5527): protein phosphatase 2 regulatory subunit B'gamma [K11584]
PPP2R5D (5528): protein phosphatase 2 regulatory subunit B'delta [K11584]
PPP2R5E (5529): protein phosphatase 2 regulatory subunit B'epsilon [K11584]
SPTLC3 (55304): serine palmitoyltransferase long chain base subunit 3 [K00654; EC 2.3.1.50]
PRKCA (5578): protein kinase C alpha [K02677; EC 2.7.11.13]
PRKCB (5579): protein kinase C beta [K02677, K19662; EC 2.7.11.13, 2.7.11.13]
PRKCE (5581): protein kinase C epsilon [K18050; EC 2.7.11.13]
PRKCG (5582): protein kinase C gamma [K02677, K19663; EC 2.7.11.13, 2.7.11.13]
PPP2R2D (55844): protein phosphatase 2 regulatory subunit Bdelta [K04354]
PRKCZ (5590): protein kinase C zeta [K18952; EC 2.7.11.13]
MAPK1 (5594): mitogen-activated protein kinase 1 [K04371; EC 2.7.11.24]
MAPK3 (5595): mitogen-activated protein kinase 3 [K04371; EC 2.7.11.24]
MAPK8 (5599): mitogen-activated protein kinase 8 [K04440; EC 2.7.11.24]
MAPK11 (5600): mitogen-activated protein kinase 11 [K04441; EC 2.7.11.24]
MAPK9 (5601): mitogen-activated protein kinase 9 [K04440; EC 2.7.11.24]
MAPK10 (5602): mitogen-activated protein kinase 10 [K04440; EC 2.7.11.24]
MAPK13 (5603): mitogen-activated protein kinase 13 [K04441; EC 2.7.11.24]
MAP2K1 (5604): mitogen-activated protein kinase kinase 1 [K04368; EC 2.7.12.2]
MAP2K2 (5605): mitogen-activated protein kinase kinase 2 [K04369; EC 2.7.12.2]
ASAH2 (56624): N-acylsphingosine amidohydrolase 2 [K12349; EC 3.5.1.23]
SPHK2 (56848): sphingosine kinase 2 [K04718; EC 2.7.1.91]
PTEN (5728): phosphatase and tensin homolog [K01110; EC 3.1.3.16, 3.1.3.48, 3.1.3.67]
BAX (581): BCL2 associated X, apoptosis regulator [K02159]
RAC1 (5879): Rac family small GTPase 1 [K04392]
RAC2 (5880): Rac family small GTPase 2 [K07860]
RAC3 (5881): Rac family small GTPase 3 [K07861]
RAF1 (5894): Raf-1 proto-oncogene, serine/threonine kinase [K04366; EC 2.7.11.1]
BCL2 (596): BCL2 apoptosis regulator [K02161]
RELA (5970): RELA proto-oncogene, NF-kB subunit [K04735]
ROCK1 (6093): Rho associated coiled-coil containing protein kinase 1 [K04514; EC 2.7.11.39]
BDKRB2 (624): bradykinin receptor B2 [K03916]
MAPK12 (6300): mitogen-activated protein kinase 12 [K04441; EC 2.7.11.24]
BID (637): BH3 interacting domain death agonist [K04726]
SMPD1 (6609): sphingomyelin phosphodiesterase 1 [K12350; EC 3.1.4.12]
SMPD2 (6610): sphingomyelin phosphodiesterase 2 [K12351; EC 3.1.4.12]
TNF (7124): tumor necrosis factor [K03156]
TNFRSF1A (7132): TNF receptor superfamily member 1A [K03158]
TP53 (7157): tumor protein p53 [K04451]
TRAF2 (7186): TNF receptor associated factor 2 [K03173; EC 2.3.2.27]
CERS4 (79603): ceramide synthase 4 [K04710, K24621; EC 2.3.1.299, 2.3.1.297]
SGPP1 (81537): sphingosine-1-phosphate phosphatase 1 [K04716; EC 3.1.3.114]
NSMAF (8439): neutral sphingomyelinase activation associated factor [K18953]
PIK3R3 (8503): phosphoinositide-3-kinase regulatory subunit 3 [K02649]
DEGS1 (8560): delta 4-desaturase, sphingolipid 1 [K04712; EC 1.14.19.17, 1.14.18.5]
S1PR4 (8698): sphingosine-1-phosphate receptor 4 [K04293]
TRADD (8717): TNFRSF1A associated via death domain [K03171]
SPHK1 (8877): sphingosine kinase 1 [K04718; EC 2.7.1.91]
SGPL1 (8879): sphingosine-1-phosphate lyase 1 [K01634; EC 4.1.2.27]
CERS5 (91012): ceramide synthase 5 [K04710, K23727; EC 2.3.1.299, 2.3.1.291]
S1PR2 (9294): sphingosine-1-phosphate receptor 2 [K04292]
ORMDL1 (94101): ORMDL sphingolipid biosynthesis regulator 1 [K28680]
ORMDL3 (94103): ORMDL sphingolipid biosynthesis regulator 3 [K28680]
ROCK2 (9475): Rho associated coiled-coil containing protein kinase 2 [K04514, K17388; EC 2.7.11.39, 2.7.11.39]
SPTLC2 (9517): serine palmitoyltransferase long chain base subunit 2 [K00654; EC 2.3.1.50]
GAB2 (9846): GRB2 associated binding protein 2 [K08091]

## Compounds on the reference map, across all species
L-Serine; Palmitoyl-CoA; Diacylglycerol; N-Acylsphingosine; Adenosine; Sphingosine; Ethanolamine phosphate; Nitric oxide; Sphingomyelin; Sphinganine; D-myo-Inositol 1,4,5-trisphosphate; Phosphatidylinositol-3,4,5-trisphosphate; Sphingosine 1-phosphate; Dihydroceramide; Peroxynitrite

## Drugs
Fingolimod hydrochloride (JAN/USAN); Fingolimod (INN); Olipudase alfa (USAN/INN); Amiselimod hydrochloride (USAN); Amiselimod (USAN/INN); Etrasimod (USAN); Etrasimod arginine (USAN); Ozanimod hydrochloride (JAN/USAN); Ozanimod (USAN/INN); Siponimod fumarate (USAN); Ponesimod (USAN/INN); Cenerimod (JAN/USAN/INN); Siponimod (USAN/INN); Udifitimod (USAN); Udifitimod hydrochloride (USAN); Fingolimod lauryl sulfate; Mocravimod (USAN/INN); Mocravimod hydrochloride (USAN)

## Related pathways
Sphingolipid metabolism; MAPK signaling pathway; Lysosome; PI3K-Akt signaling pathway

## References
Hannun YA and Obeid LM. Principles of bioactive lipid signalling: lessons from sphingolipids. Nat Rev Mol Cell Biol 9:139-50 (2008) doi:10.1038/nrm2329
Taha TA et al. A house divided: ceramide, sphingosine, and sphingosine-1-phosphate in programmed cell death. Biochim Biophys Acta 1758:2027-36 (2006) doi:10.1016/j.bbamem.2006.10.018
Liu J et al. A review of ceramide analogs as potential anticancer agents. Future Med Chem 5:1405-21 (2013) doi:10.4155/fmc.13.107
Kono M et al. Sphingosine-1-phosphate regulation of mammalian development. Biochim Biophys Acta 1781:435-41 (2008) doi:10.1016/j.bbalip.2008.07.001
Olivera A. Unraveling the complexities of sphingosine-1-phosphate function: the mast cell model. Prostaglandins Other Lipid Mediat 86:1-11 (2008) doi:10.1016/j.prostaglandins.2008.02.005
Brunkhorst R et al. Fingolimod for the treatment of neurological diseases-state of play and future perspectives. Front Cell Neurosci 8:283 (2014) doi:10.3389/fncel.2014.00283
Rosen H and Goetzl EJ. Sphingosine 1-phosphate and its receptors: an autocrine and paracrine network. Nat Rev Immunol 5:560-70 (2005) doi:10.1038/nri1650
Pyne S and Pyne NJ. Sphingosine 1-phosphate signalling in mammalian cells. Biochem J 349:385-402 (2000) doi:10.1042/bj3490385
Egom EE et al. Activation of Pak1/Akt/eNOS signaling following sphingosine-1-phosphate release as part of a mechanism protecting cardiomyocytes against ischemic cell injury. Am J Physiol Heart Circ Physiol 301:H1487-95 (2011) doi:10.1152/ajpheart.01003.2010
Jin ZQ et al. Sphingosine kinase activation mediates ischemic preconditioning in murine heart. Circulation 110:1980-9 (2004) doi:10.1161/01.CIR.0000143632.06471.93
Melendez AJ. Sphingosine kinase signalling in immune cells: potential as novel therapeutic targets. Biochim Biophys Acta 1784:66-75 (2008) doi:10.1016/j.bbapap.2007.07.013
Halova I et al. Mast cell chemotaxis - chemoattractants and signaling pathways. Front Immunol 3:119 (2012) doi:10.3389/fimmu.2012.00119
Kraft S and Kinet JP. New developments in FcepsilonRI regulation, function and inhibition. Nat Rev Immunol 7:365-78 (2007) doi:10.1038/nri2072
Gilfillan AM and Tkaczyk C. Integrated signalling pathways for mast-cell activation. Nat Rev Immunol 6:218-30 (2006) doi:10.1038/nri1782
Osawa Y et al. TNF-alpha-induced sphingosine 1-phosphate inhibits apoptosis through a phosphatidylinositol 3-kinase/Akt pathway in human hepatocytes. J Immunol 167:173-80 (2001) doi:10.4049/jimmunol.167.1.173
Montfort A et al. FAN (factor associated with neutral sphingomyelinase activation), a moonlighting protein in TNF-R1 signaling. J Leukoc Biol 88:897-903 (2010) doi:10.1189/jlb.0410188
Chatterjee S. Neutral sphingomyelinase: past, present and future. Chem Phys Lipids 102:79-96 (1999) doi:10.1016/S0009-3084(99)00077-8
